Regulator: HMT
Type: complex
Organism: Homo sapiens
Identifier: SIGNOR-C19
Members: KMT2D, WDR5, ASH2L

Targets:
- HMT (complex) up-regulates Protein_methylation (phenotype) (indirect). PMID 17500065
- HMT (complex) up-regulates the activity of Histone H3 (protein family) by methylation. PMID 17500065